RBBP9 (retinoblastoma binding protein 9)
Signalling relations curated in SPIKE. Organism: Homo sapiens.

Interacts with: RB1 (IP) [PMID 16189514]; RBL1 (IP) [PMID 16189514]